Relations of Homo sapiens SWSAP1 in Comparative Toxicogenomics Database, through Pathway Commons
Gene-to-gene relations here were derived automatically, often by joining two papers through a shared chemical. They need not mean that one gene acts on the other.

SWSAP1 is affected by 2-palmitoylglycerol [PMID 37199045]; 3-methylcholanthrene [PMID 20348232]; Lactic Acid [PMID 30851411]; all-trans-retinoic acid [PMID 33167477]; benzo[a]pyrene [PMID 27901495]; bisphenol A [PMID 31601247]; copper(II) sulfate [PMID 19549813]; iron dichloride [PMID 35984750]; urethane [PMID 28818685]; valproic acid [PMID 25979313].
SWSAP1 is in a complex with AHR.